Organism: Homo sapiens
Source: DisGeNet, disease

Members (10):
- AKT2, HNF1B, HNF4A, INSR, IRS1, MAPK8IP1, NEUROD1, PAX4, PPP1R3A, SLC2A4

Category: INSULIN RESISTANCE, SUSCEPTIBILITY TO